Pathway: AMP biosynthesis via salvage pathway
Organism: Streptococcus pyogenes serotype M2 (strain MGAS10270)

Class: Purine metabolism

Sub-pathway: AMP from ADP
Step 1 of 1: Adenylate kinase, gene adk (MGAS10270_Spy0068), UniProt Q1JJ40, EC 2.7.4.3
  AMP + ATP = 2 ADP [RHEA:12973]
  Location: Cytoplasm
  Evidence for the pathway: by sequence model

Sub-pathway: AMP from adenine
Step 1 of 1: Adenine phosphoribosyltransferase, gene apt (MGAS10270_Spy0787), UniProt Q1JH84, EC 2.4.2.7
  AMP + diphosphate = 5-phospho-alpha-D-ribose 1-diphosphate + adenine [RHEA:16609]
  Location: Cytoplasm
  Function: Catalyzes a salvage reaction resulting in the formation of AMP, that is energically less costly than de novo synthesis.
  Evidence for the pathway: by sequence model
